MetaCyc pathway: 4-amino-2-methyl-5-diphosphomethylpyrimidine biosynthesis (yeast)

9 reactions in ModelSEED biochemistry, ordered through shared intermediates.

1. rxn00790 | 5-phosphoribosylamine:diphosphate phospho-alpha-D-ribosyltransferase (glutamate-amidating) | H2O + L-Glutamine + PRPP => PPi + L-Glutamate + 5-Phosphoribosylamine | EC 2.4.2.14; dG'0 -15.5 +/- 0.7 kcal/mol (eQuilibrator)
2. rxn03108 | ATP:4-amino-2-methyl-5-phosphomethylpyrimidine phosphotransferase | ADP + 4-Amino-2-methyl-5-diphosphomethylpyrimidine => ATP + 4-Amino-5-phosphomethyl-2-methylpyrimidine | EC 2.7.4.7
3. rxn41415 | 2'-hydroxypyridoxol hydratase | Donor-H2 + 2'-hydroxypyridoxine <=> H2O + Pyridoxol + Acceptor
4. rxn01249 | Pyridoxine:NADP+ 4-oxidoreductase | NADP + Pyridoxol <=> NADPH + H+ + Pyridoxal | EC 1.1.1.65; dG'0 5.2 +/- 3.1 kcal/mol (openTECR)
5. rxn00124 | ATP:pyridoxal 5'-phosphotransferase | ATP + Pyridoxal <=> ADP + Pyridoxal phosphate + H+ | EC 2.7.1.35; dG'0 -3.4 +/- 0.5 kcal/mol (eQuilibrator)
6. rxn44064 | unnamed reaction | Pyridoxal phosphate + Protein-Histidines <=> 4-Amino-5-phosphomethyl-2-methylpyrimidine + THI5
7. rxn43197 | unnamed reaction | 2'-hydroxypyridoxine => 5-Phosphoribosylamine
8. rxn00209 | Pyridoxine 5-phosphate:oxygen oxidoreductase | O2 + Pyridoxine phosphate => Pyridoxal phosphate + H2O2 | EC 1.4.3.5
9. rxn01396 | ATP:pyridoxine 5'-phosphotransferase | ATP + Pyridoxol <=> ADP + H+ + Pyridoxine phosphate | EC 2.7.1.-, 2.7.1.35; dG'0 -2.1 +/- 0.6 kcal/mol (eQuilibrator)

Classes: 4-amino-2-methyl-5-diphosphomethylpyrimidine biosynthesis; Thiamine Biosynthesis; Vitamin Biosynthesis; Cofactor, Prosthetic Group, Electron Carrier, and Vitamin Biosynthesis